Slc30a1 (MGI:MGI:1345281)
Organism: Mus musculus
Type: Gene Ontology causal activity model

Annotated activities:
- Slc30a1 acts causally upstream of or within intracellular zinc ion homeostasis [PMID 15452870]
- Slc30a1 acts causally upstream of or within in utero embryonic development [PMID 15452870]
- Slc30a1 acts causally upstream of or within zinc ion transport [PMID 7882967]
- Slc30a1 has zinc ion transmembrane transporter activity [PMID 7882967]
Other statements:
- Slc30a1 (located in plasma membrane) [PMID 7882967]